Curated chemical-gene interactions, Comparative Toxicogenomics Database (part 6 of 6)
Organism: Homo sapiens

- the compound results in decreased cell population proliferation, in Brain, Tumor Cells, Cultured (PMID 23403638, 24297863, 24796395)
- the compound results in decreased cell population proliferation, in Brain (PMID 23403638)
- the compound results in decreased cell population proliferation, in Cell Line, Tumor (PMID 26908627)
- the compound results in decreased cell population proliferation, in Peripheral Nervous System, Cell Line, Tumor (PMID 23430699)
- the compound results in decreased cell population proliferation, in Peripheral Nervous System, Tumor Cells, Cultured (PMID 23430699)
- the compound results in decreased cell population proliferation, in Prostate, Cell Line, Tumor (PMID 23704919, 24759320, 25908785)
- the compound results in decreased cell population proliferation, in Lymphocytes, Cell Line, Tumor (PMID 23792448, 26254443)
- the compound results in decreased cell population proliferation, in Brain, Cell Line, Tumor (PMID 24231268, 24297863, 24796395)
- the compound results in decreased cell population proliferation, in Bone and Bones, Cell Line, Tumor (PMID 24646477, 25307878, 25944566)
- the compound results in decreased cell population proliferation, in Skin, Cell Line, Tumor (PMID 26284497, 26536665, 27169980)
- the compound results in decreased cell population proliferation, in B-Lymphocytes, Cell Line, Tumor (PMID 25049379)
- the compound results in decreased cell population proliferation, in Skin, Tumor Cells, Cultured (PMID 25277525)
- the compound results in decreased cell population proliferation, in Plasma Cells, Cell Line, Tumor (PMID 26474287)
- the compound results in decreased cell population proliferation, in Pancreas, Cell Line, Tumor (PMID 25961927, 26390243)
- the compound results in decreased cell population proliferation, in MCF-7 Cells (PMID 26378038)
- the compound results in decreased cell population proliferation, in Synovial Membrane, Fibroblasts, Cells, Cultured (PMID 26324948)
- the compound results in decreased cell population proliferation, in Lymphocytes, Tumor Cells, Cultured (PMID 26254443)
- the compound results in decreased cell population proliferation, in Pulmonary Artery, Muscle, Smooth, Vascular, Cells, Cultured (PMID 26224795)
- the compound results in decreased cell population proliferation, in Mast Cells, Cell Line, Tumor (PMID 26055303)
- the compound results in decreased cell population proliferation, in Mast Cells, Tumor Cells, Cultured (PMID 26055303)
- the compound results in decreased cell population proliferation, in Pancreas, Tumor Cells, Cultured (PMID 25961927)
- the compound results in decreased cell population proliferation, in Ovary, Cell Line, Tumor (PMID 25535366, 25762632, 26877780)
- the compound results in decreased cell population proliferation, in B-Lymphocytes, Cell Line (PMID 25639793, 28322577)
- the compound results in decreased cell population proliferation, in Jurkat Cells (PMID 24930440)
- the compound results in decreased cell population proliferation, in Myeloid Cells, Tumor Cells, Cultured (PMID 23872705)
- the compound results in decreased cell population proliferation, in Liver, Cell Line, Tumor (PMID 26575167, 27081696)
- the compound results in decreased cell population proliferation, in Thyroid Gland, Tumor Cells, Cultured (PMID 26707881)
- the compound results in decreased cell population proliferation, in Colon, Cell Line, Tumor (PMID 26752646, 27432991)
- the compound results in decreased cell population proliferation, in HT29 Cells (PMID 26752646)
- the compound results in decreased cell population proliferation, in Mesenchymal Stem Cells, Cells, Cultured (PMID 26830473)
- the compound results in decreased cell population proliferation, in Human Umbilical Vein Endothelial Cells (PMID 26908627)
- the compound results in decreased cell population proliferation, in Breast, Cell Line, Tumor (PMID 26735014, 27256375, 27292261)
- the compound results in decreased cell population proliferation, in Breast, Cell Line, Transformed (PMID 26735014)
- the compound results in decreased cell population proliferation, in Stomach, Cell Line, Tumor (PMID 27259267)
- the compound results in increased cell population proliferation, in Brain, Tumor Cells, Cultured (PMID 23403638)
- the compound results in increased cell population proliferation, in Breast, Cell Line, Tumor (PMID 26378038)
- [KRAS gene mutant form results in increased susceptibility to the compound] which results in decreased cell population proliferation, in Lung, Cell Line, Tumor (PMID 24045185)
- LDHA mutant form inhibits the reaction [the compound results in decreased cell population proliferation], in Ovary, Cell Line, Tumor (PMID 25762632)
- LY-2157299 inhibits the reaction [[TRIM33 mutant form results in decreased susceptibility to the compound] which results in increased cell population proliferation], in Colon, Cell Line, Tumor (PMID 27432991)
- midostaurin promotes the reaction [the compound results in decreased cell population proliferation], in Mast Cells, Cell Line, Tumor (PMID 26055303)
- mirdametinib promotes the reaction [the compound results in decreased cell population proliferation], in Skin, Cell Line, Tumor (PMID 26284497)
- [MRK 003 co-treated with the compound] results in decreased cell population proliferation, in Brain, Cell Line, Tumor (PMID 26115193)
- MYC protein affects the reaction [the compound results in decreased cell population proliferation], in Blood, Tumor Cells, Cultured (PMID 24930440)
- MYC protein affects the reaction [Vincristine promotes the reaction [the compound results in decreased cell population proliferation]], in Blood, Tumor Cells, Cultured (PMID 24930440)
- MYC protein inhibits the reaction [the compound results in decreased cell population proliferation], in Bone and Bones, Cell Line, Tumor (PMID 24646477)
- NPM1 gene mutant form promotes the reaction [the compound results in decreased cell population proliferation], in Blood, Cell Line, Tumor (PMID 24435446)
- nutlin 3 promotes the reaction [the compound results in decreased cell population proliferation], in Blood, Cell Line, Tumor (PMID 24403256)
- Panobinostat promotes the reaction [the compound results in decreased cell population proliferation], in Blood, Cell Line, Tumor (PMID 24435446)
- Panobinostat promotes the reaction [the compound results in decreased cell population proliferation], in Brain, Cell Line, Tumor (PMID 26733615)
- RUNX2 protein inhibits the reaction [the compound results in decreased cell population proliferation], in Bone and Bones, Cell Line, Tumor (PMID 25307878)
- SOX2 protein inhibits the reaction [the compound results in decreased cell population proliferation], in Lung, Cell Line, Tumor (PMID 24736545)
- STK11 gene mutant form inhibits the reaction [[KRAS gene mutant form results in increased susceptibility to the compound] which results in decreased cell population proliferation], in Lung, Cell Line, Tumor (PMID 24045185)
- TGFBR2 protein affects the reaction [the compound results in decreased cell population proliferation], in Colon, Cell Line, Tumor (PMID 27432991)
- Tretinoin promotes the reaction [the compound results in decreased cell population proliferation], in Mast Cells, Cell Line, Tumor (PMID 26055303)
- trichostatin A promotes the reaction [the compound results in decreased cell population proliferation], in Blood, Cell Line, Tumor (PMID 24403256)
- [TRIM33 mutant form results in decreased susceptibility to the compound] which results in increased cell population proliferation, in Colon, Cell Line, Tumor (PMID 27432991)
- [TRIM33 mutant form results in decreased susceptibility to the compound] which results in increased cell population proliferation, in Rectum, Cell Line, Tumor (PMID 27432991)
- Vemurafenib promotes the reaction [the compound results in decreased cell population proliferation], in Skin, Cell Line, Tumor (PMID 26284497, 27169980)
- Vincristine promotes the reaction [the compound results in decreased cell population proliferation], in Blood, Cell Line, Tumor (PMID 24930440)
- Vincristine promotes the reaction [the compound results in decreased cell population proliferation], in Blood, Tumor Cells, Cultured (PMID 24930440)
- Vorinostat promotes the reaction [the compound results in decreased cell population proliferation], in Blood, Cell Line, Tumor (PMID 24403256)
- the compound affects cellular lipid biosynthetic process, in Lung, Cell Line, Tumor (PMID 26036281)
- the compound affects cellular lipid biosynthetic process, in HL-60 Cells (PMID 26036281)
- the compound inhibits the reaction [Hydrogen Peroxide results in decreased cellular metabolic process], in Trophoblasts, Cell Line, Transformed (PMID 33094643)
- the compound promotes the reaction [3-((6-(2-methoxyphenyl)pyrimidin-4-yl)amino)phenyl)methane sulfonamide results in decreased cellular metabolic process], in Brain, Cell Line, Tumor (PMID 31594641)
- the compound promotes the reaction [Cisplatin results in decreased cellular metabolic process], in Ovary, Cell Line, Tumor (PMID 29567272)
- the compound promotes the reaction [olaparib results in decreased cellular metabolic process], in Ovary, Cell Line, Tumor (PMID 29567272)
- the compound promotes the reaction [rucaparib results in decreased cellular metabolic process], in Ovary, Cell Line, Tumor (PMID 32927276)
- the compound results in decreased cellular metabolic process, in Brain, Cell Line, Tumor (PMID 31594641, 38172189)
- the compound results in decreased cellular metabolic process, in Hep G2 Cells (PMID 35486664)
- the compound results in decreased cellular metabolic process, in Ovary, Cell Line, Tumor (PMID 29567272)
- the compound results in decreased cellular metabolic process, in Brain, Cell Line, Tumor, Spheroids, Cellular (PMID 38172189)
- the compound results in increased cellular senescence, in Blood, Cell Line, Tumor (PMID 21889194)
- the compound results in increased cellular senescence, in Blood, Tumor Cells, Cultured (PMID 21889194, 25009295)
- the compound results in increased cellular senescence, in Lymphocytes, Cell Line, Tumor (PMID 23792448)
- the compound results in increased cellular senescence, in Brain, Cell Line, Tumor (PMID 24231268, 24796395)
- the compound results in increased cellular senescence, in Bone and Bones, Cell Line, Tumor (PMID 25307878)
- the compound inhibits the reaction [BRD4 protein results in increased chromatin binding], in Bone and Bones, Cell Line, Tumor (PMID 20871596)
- the compound inhibits the reaction [[Hydrogen Peroxide results in increased detection of oxidative stress] which results in increased abundance of Reactive Oxygen Species], in Trophoblasts, Cell Line, Transformed (PMID 33094643)
- the compound results in decreased endothelial cell development, in Human Umbilical Vein Endothelial Cells (PMID 26908627)
- the compound results in decreased glucose import across plasma membrane, in Ovary, Cell Line, Tumor (PMID 25762632)
- the compound results in decreased histone H3 deacetylation, in MCF-7 Cells (PMID 26378038)
- the compound inhibits the reaction [[MYC protein results in decreased susceptibility to Everolimus] which results in increased histone H3-K27 acetylation], in MCF-7 Cells (PMID 25537515)
- the compound results in decreased histone H3-K36 trimethylation, in Blood, Cell Line, Tumor (PMID 24466310)
- the compound results in decreased immunoglobulin production, in B-Lymphocytes, Cell Line (PMID 28322577)
- the compound results in decreased lactate biosynthetic process, in Ovary, Cell Line, Tumor (PMID 25762632)
- the compound results in decreased lactate biosynthetic process, in Ovary, Tumor Cells, Cultured (PMID 25762632)
- LDHA mutant form inhibits the reaction [the compound results in decreased lactate biosynthetic process], in Ovary, Cell Line, Tumor (PMID 25762632)
- the compound results in increased macrophage differentiation, in Blood Cells, Cell Line, Tumor (PMID 21814200)
- MYC protein inhibits the reaction [the compound results in increased macrophage differentiation], in Blood Cells, Cell Line, Tumor (PMID 21814200)
- the compound inhibits the reaction [Lipopolysaccharides results in increased mature conventional dendritic cell differentiation], in Blood (PMID 25725100)
- the compound results in increased myeloid cell differentiation, in HL-60 Cells (PMID 26036281)
- the compound results in increased negative regulation of cell growth, in Cell Line, Tumor (PMID 30127528)
- [THZ1 compound co-treated with the compound] results in increased negative regulation of cell growth, in Cell Line, Tumor (PMID 30127528)
- the compound results in increased negative regulation of cell population proliferation, in T-Lymphocytes, Tumor Cells, Cultured (PMID 29200404)
- CDKN1A mutant form inhibits the reaction [the compound results in increased negative regulation of mitotic cell cycle], in Brain, Tumor Cells, Cultured (PMID 23403638)
- CDKN1A mutant form inhibits the reaction [the compound results in increased negative regulation of mitotic cell cycle], in Skin, Tumor Cells, Cultured (PMID 25277525)
- CDKN1B mutant form inhibits the reaction [the compound results in increased negative regulation of mitotic cell cycle], in Skin, Tumor Cells, Cultured (PMID 25277525)
- CDKN1C mutant form inhibits the reaction [the compound results in increased negative regulation of mitotic cell cycle], in Skin, Tumor Cells, Cultured (PMID 25277525)
- the compound analog results in increased negative regulation of mitotic cell cycle, in Jurkat Cells (PMID 25989842)
- the compound analog results in increased negative regulation of mitotic cell cycle, in Blood, Cell Line, Tumor (PMID 25989842)
- the compound promotes the reaction [mirdametinib results in increased negative regulation of mitotic cell cycle], in Skin, Cell Line, Tumor (PMID 26284497)
- the compound promotes the reaction [Vemurafenib results in increased negative regulation of mitotic cell cycle], in Skin, Cell Line, Tumor (PMID 26284497)
- the compound results in increased negative regulation of mitotic cell cycle, in Blood Cells, Cell Line, Tumor (PMID 21814200)
- the compound results in increased negative regulation of mitotic cell cycle, in Blood Cells, Tumor Cells, Cultured (PMID 21814200)
- the compound results in increased negative regulation of mitotic cell cycle, in HL-60 Cells (PMID 21814200)
- the compound results in increased negative regulation of mitotic cell cycle, in Blood, Cell Line, Tumor (PMID 21889194, 21949397, 22904298)
- the compound results in increased negative regulation of mitotic cell cycle, in Lung, Cell Line, Tumor (PMID 23129625)
- the compound results in increased negative regulation of mitotic cell cycle, in Brain, Tumor Cells, Cultured (PMID 23403638, 24297863)
- the compound results in increased negative regulation of mitotic cell cycle, in Lymphocytes, Cell Line, Tumor (PMID 23792448, 26254443)
- the compound results in increased negative regulation of mitotic cell cycle, in Brain, Cell Line, Tumor (PMID 24231268, 24297863, 24796395)
- the compound results in increased negative regulation of mitotic cell cycle, in Bone and Bones, Cell Line, Tumor (PMID 24646477, 25307878, 25944566)
- the compound results in increased negative regulation of mitotic cell cycle, in Prostate, Cell Line, Tumor (PMID 24759320)
- the compound results in increased negative regulation of mitotic cell cycle, in Skin, Tumor Cells, Cultured (PMID 25277525)
- the compound results in increased negative regulation of mitotic cell cycle, in Uvea, Melanocytes, Cell Line, Tumor (PMID 26397223)
- the compound results in increased negative regulation of mitotic cell cycle, in MCF-7 Cells (PMID 26378038)
- the compound results in increased negative regulation of mitotic cell cycle, in Breast, Cell Line, Tumor (PMID 26378038, 26735014)
- the compound results in increased negative regulation of mitotic cell cycle, in Skin, Cell Line, Tumor (PMID 26284497)
- the compound results in increased negative regulation of mitotic cell cycle, in Ovary, Cell Line, Tumor (PMID 25762632, 26877780)
- the compound results in increased negative regulation of mitotic cell cycle, in Blood, Tumor Cells, Cultured (PMID 25009295)
- the compound results in increased negative regulation of mitotic cell cycle, in Jurkat Cells (PMID 24930440)
- the compound results in increased negative regulation of mitotic cell cycle, in Liver, Cell Line, Tumor (PMID 26575167, 27081696)
- the compound results in increased negative regulation of mitotic cell cycle, in Thyroid Gland, Cell Line, Tumor (PMID 26707881, 26911376)
- the compound results in increased negative regulation of mitotic cell cycle, in Mesenchymal Stem Cells, Cells, Cultured (PMID 26830473)
- the compound results in increased negative regulation of mitotic cell cycle, in Cell Line, Tumor (PMID 26908627)
- LDHA mutant form inhibits the reaction [the compound results in increased negative regulation of mitotic cell cycle], in Ovary, Cell Line, Tumor (PMID 25762632)
- mirdametinib promotes the reaction [the compound results in increased negative regulation of mitotic cell cycle], in Skin, Cell Line, Tumor (PMID 26284497)
- MYC protein inhibits the reaction [the compound results in increased negative regulation of mitotic cell cycle], in Blood Cells, Cell Line, Tumor (PMID 21814200)
- MYC protein inhibits the reaction [the compound results in increased negative regulation of mitotic cell cycle], in Blood, Cell Line, Tumor (PMID 21889194, 21949397)
- Vemurafenib promotes the reaction [the compound results in increased negative regulation of mitotic cell cycle], in Skin, Cell Line, Tumor (PMID 26284497)
- the compound results in increased neurogenesis, in Brain, Cell Line, Tumor (PMID 26067464)
- the compound inhibits the reaction [[TNFSF11 protein co-treated with CSF1 protein] results in increased osteoclast differentiation], in Monocytes (PMID 24646477)
- [THZ1 compound co-treated with the compound] results in increased positive regulation of apoptotic process, in Cell Line, Tumor (PMID 30127528)
- the compound inhibits the reaction [EN2 protein results in increased positive regulation of cell population proliferation], in A549 Cells, Cell Line, Tumor (PMID 37987507)
- the compound inhibits the reaction [EN2 protein results in increased positive regulation of wound healing], in A549 Cells, Cell Line, Tumor (PMID 37987507)
- the compound results in decreased reactive oxygen species biosynthetic process, in Ovary, Cell Line, Tumor (PMID 25762632)
- the compound inhibits the reaction [Hydrogen Peroxide results in increased reactive oxygen species metabolic process], in Monocytes, Cell Line (PMID 24733848)
- the compound affects regulation of mitochondrial membrane potential, in Pulmonary Artery, Muscle, Smooth, Vascular, Cells, Cultured (PMID 26224795)
- the compound affects regulation of mitochondrial membrane potential, in Ovary, Cell Line, Tumor (PMID 25762632)
- the compound inhibits the reaction [VEGFA protein affects regulation of vascular permeability], in Human Umbilical Vein Endothelial Cells (PMID 27044328)
- bryostatin 1 promotes the reaction [the compound results in increased release from viral latency], in Cell Line, Transformed (PMID 26225566)
- CDK9 protein affects the reaction [the compound results in increased release from viral latency], in Jurkat Cells (PMID 23255218)
- CDK9 protein affects the reaction [the compound results in increased release from viral latency], in T-Lymphocytes (PMID 23255218)
- hexamethylene bisacetamide promotes the reaction [the compound results in increased release from viral latency], in Jurkat Cells (PMID 22952229)
- ingenol analog promotes the reaction [the compound results in increased release from viral latency], in Jurkat Cells (PMID 24804860)
- the compound promotes the reaction [3-ingenyl angelate results in increased release from viral latency] (PMID 26225771)
- the compound promotes the reaction [bryostatin 1 results in increased release from viral latency], in Blood (PMID 25822022)
- the compound promotes the reaction [hexamethylene bisacetamide results in increased release from viral latency], in Jurkat Cells (PMID 22952229)
- the compound promotes the reaction [ingenol analog results in increased release from viral latency], in Jurkat Cells (PMID 24804860)
- the compound promotes the reaction [LGALS9 protein results in increased release from viral latency], in Cell Line, Transformed (PMID 27253379)
- the compound promotes the reaction [prostratin results in increased release from viral latency], in Blood (PMID 25822022)
- the compound promotes the reaction [Vorinostat results in increased release from viral latency], in Jurkat Cells (PMID 22952229)
- the compound results in increased release from viral latency, in T-Lymphocytes (PMID 22802445, 23255218)
- the compound results in increased release from viral latency, in Jurkat Cells (PMID 22952229, 23255218, 24804860)
- the compound results in increased release from viral latency, in Cell Line, Transformed (PMID 26225566)
- prostratin promotes the reaction [the compound results in increased release from viral latency], in Cell Line, Transformed (PMID 26225566)
- Vorinostat promotes the reaction [the compound results in increased release from viral latency], in Jurkat Cells (PMID 22952229)
- the compound analog results in increased release of cytochrome c from mitochondria, in Blood, Cell Line, Tumor (PMID 25989842)
- the compound analog results in increased release of cytochrome c from mitochondria, in Blood, Tumor Cells, Cultured (PMID 25989842)
- the compound results in increased replication fork arrest, in Blood, Cell Line, Tumor (PMID 23872705)
- the compound inhibits the reaction [[CDK9 protein binds to MED1 protein] which results in increased RNA polymerase II cis-regulatory region sequence-specific DNA binding], in Blood, Cell Line, Tumor (PMID 23582323)
- the compound results in decreased RNA polymerase II cis-regulatory region sequence-specific DNA binding, in Blood, Cell Line, Tumor (PMID 23582323)
- the compound affects the reaction [[Estradiol results in increased transcription elongation by RNA polymerase II] which results in increased expression of XBP1 mRNA], in MCF-7 Cells (PMID 25721606)
- the compound inhibits the reaction [[Estradiol results in increased transcription elongation by RNA polymerase II] which results in increased expression of GREB1 mRNA], in MCF-7 Cells (PMID 25721606)
- the compound inhibits the reaction [[Estradiol results in increased transcription elongation by RNA polymerase II] which results in increased expression of TFF1 mRNA], in MCF-7 Cells (PMID 25721606)
- the compound affects the reaction [[Estradiol results in increased transcription initiation at RNA polymerase II promoter] which results in increased expression of GREB1 mRNA], in MCF-7 Cells (PMID 25721606)
- the compound affects the reaction [[Estradiol results in increased transcription initiation at RNA polymerase II promoter] which results in increased expression of TFF1 mRNA], in MCF-7 Cells (PMID 25721606)
- the compound affects the reaction [[Estradiol results in increased transcription initiation at RNA polymerase II promoter] which results in increased expression of XBP1 mRNA], in MCF-7 Cells (PMID 25721606)
- the compound results in increased transcription initiation at RNA polymerase II promoter, in MCF-7 Cells (PMID 25721606)
- [the compound results in increased transcription initiation at RNA polymerase II promoter] which results in increased expression of XBP1 mRNA, in MCF-7 Cells (PMID 25721606)
- the compound results in increased viral DNA genome replication (PMID 23144621)
- the compound results in increased viral genome replication (PMID 23365439)
- 3-((6-(2-methoxyphenyl)pyrimidin-4-yl)amino)phenyl)methane sulfonamide promotes the reaction [the compound results in decreased wound healing, spreading of cells], in Brain, Cell Line, Tumor (PMID 31594641)
- the compound promotes the reaction [3-((6-(2-methoxyphenyl)pyrimidin-4-yl)amino)phenyl)methane sulfonamide results in decreased wound healing, spreading of cells], in Brain, Cell Line, Tumor (PMID 31594641)
- the compound results in decreased wound healing, spreading of cells, in Liver, Cell Line, Tumor (PMID 27081696)
- the compound results in decreased wound healing, spreading of cells, in Brain, Cell Line, Tumor (PMID 31594641)

Compound: (+)-JQ1 compound (MeSH C561695)
